7-epi-alpha-eudesmol synthase
Rhea reaction RHEA:54044

Enzyme classification: EC 4.2.3.169, 7-epi-alpha-eudesmol synthase
Equation: (2E,6E)-farnesyl diphosphate + H2O = 7-epi-alpha-eudesmol + diphosphate
Left side:
- (2E,6E)-farnesyl diphosphate [2-trans,6-trans-farnesyl diphosphate(3−)]: CHEBI:175763; formula C15H25O7P2, charge -3; SMILES CC(C)=CCC/C(C)=C/CC/C(C)=C/COP(=O)([O-])OP(=O)([O-])[O-]
- H2O [water]: CHEBI:15377; formula H2O, charge 0; SMILES O
Right side:
- 7-epi-alpha-eudesmol [7-epi-α-eudesmol]: CHEBI:138040; formula C15H26O, charge 0; SMILES CC1=CCC[C@]2(C)CC[C@H](C(C)(C)O)C[C@@H]12
- diphosphate [diphosphate(3−)]: CHEBI:33019; formula HO7P2, charge -3; SMILES O=P([O-])([O-])OP(=O)([O-])O
Reaction SMILES (left to right): CC(C)=CCC/C(C)=C/CC/C(C)=C/COP(=O)([O-])OP(=O)([O-])[O-].[H]O[H]>>[H][C@@]12C[C@@H](C(C)(C)O)CC[C@@]1(C)CCC=C2C.O=P([O-])([O-])OP(=O)([O-])O
Status: approved, chemically balanced.
Cross-references: MetaCyc RXN-18823; KEGG R11834

Enzymes curated in Swiss-Prot (1 proteins, 1 organisms):
- Streptomyces viridochromogenes (strain DSM 40736 / JCM 4977 / BCRC 1201 / Tue 494): SSQG_07226, 7-epi-alpha-eudesmol synthase ((2E,6E)-farnesyl diphosphate cyclizing) (D9XD61; experimental; PMID:23307484, PMID:27829890)

Literature: PMID:27829890, PMID:23307484
